ZDB-PUB-190922-3
GO-CAM causal activity model. Organism: Danio rerio.

Activities:
1. dynein complex binding, enabled by bicd1a [biological aspect of ancestor, evidence: GO_REF:0000033, GO_REF:0000043]
   part of: regulation of retrograde axon cargo transport (part of motor neuron axon guidance (occurs in secondary motor neuron); occurs in secondary motor neuron) [PMID 31541015]; cargo adaptor activity [PMID 31541015]
2. protein-macromolecule adaptor activity, enabled by fignl1 [direct assay, mutant phenotype: PMID 31541015]
   directly negatively regulates (-) step 3 (bicd1a cargo adaptor activity) [mutant phenotype: PMID 31541015]
3. cargo adaptor activity, enabled by bicd1a [author statement supported by traceable reference: PMID 31541015]
   part of: regulation of retrograde axon cargo transport (part of motor neuron axon guidance (occurs in secondary motor neuron); occurs in secondary motor neuron) [PMID 31541015]
4. microtubule motor activity, enabled by kif1b [biological aspect of ancestor, evidence: GO_REF:0000033, GO_REF:0000043]
   part of: axonal transport (part of motor neuron axon guidance (occurs in secondary motor neuron)) [PMID 31541015]

Gene products: bicd1a, fignl1, kif1b